Reaction: L-leucine [side 1] + Na(+) [side 1] + L-tyrosine [side 2] = L-leucine [side 2] + Na(+) [side 2] + L-tyrosine [side 1]
Mass and charge balanced. Transport between compartments.
Compounds:
- L-leucine (MNXM1106761; chebi:57427), C6H13NO2, charge 0, SMILES CC(C)C[C@H]([NH3+])C(=O)[O-]
- Na(+) (MNXM27; chebi:29101), Na, charge 1, SMILES [Na+]
- L-tyrosine (MNXM76; chebi:58315), C9H11NO3, charge 0, SMILES [NH3+][C@@H](CC1=CC=C(O)C=C1)C(=O)[O-]

The same reaction in each source database:
- BiGG: L-Leucine [cytosol] + Sodium [cytosol] + L-Tyrosine [extracellular] = L-Tyrosine [cytosol] + L-Leucine [extracellular] + Sodium [extracellular]
- VMH: Sodium [extracellular] + L-tyrosine [cytosol] + L-leucine [extracellular] => Sodium [cytosol] + L-leucine [cytosol] + L-tyrosine [extracellular]

Names: Y+LAT2 Utilized transport

Source identifiers: BiGG r1814, VMH r1814
MetaNetX MNXR105736
